Reaction: Coenzyme M 7-mercaptoheptanoylthreonine-phosphate heterodisulfide + Dihydromethanophenazine <-> N-(7-Mercaptoheptanoyl)threonine O3-phosphate + 2-Mercaptoethanesulfonate + Methanophenazine (SABIO-RK)